# 8-oxo-dGDP phosphatase
KEGG ortholog K01554
EC: 3.6.1.58

## Functional classification
- KEGG Orthology (KO) > Brite Hierarchies > Protein families: genetic information processing > DNA repair and recombination proteins
- Enzymes > 3. Hydrolases > 3.6  Acting on acid anhydrides > 3.6.1  In phosphorus-containing anhydrides > 3.6.1.58  8-oxo-dGDP phosphatase
- DNA repair and recombination proteins > Prokaryotic type > Other factors with a suspected DNA repair function > Modulation of nucleotide pools

## Genes in model organisms
- Mycobacterium tuberculosis H37Rv: Rv1700

## Cross-references
- COG: COG0494
- GO: 0044715

## References
- Patil AG et al. Mycobacterium tuberculosis MutT1 (Rv2985) and ADPRase (Rv1700) proteins constitute a two-stage mechanism of 8-oxo-dGTP and 8-oxo-GTP detoxification and adenosine to cytidine mutation avoidance. J Biol Chem 288:11252-62 (2013) doi:10.1074/jbc.M112.442566
